(3R)-hydroxy-(9Z)-eicosenoyl-CoA + NAD(+) = 3-oxo-(9Z)-eicosenoyl-CoA + NADH + H(+)
Rhea reaction RHEA:86199

Left side:
- (3R)-hydroxy-(9Z)-eicosenoyl-CoA [(3R,9Z)-hydroxyicos-9-enoyl-CoA(4−)]: CHEBI:235451; formula C41H68N7O18P3S, charge -4; SMILES CCCCCCCCCC/C=C\CCCCC[C@@H](O)CC(=O)SCCNC(=O)CCNC(=O)[C@H](O)C(C)(C)COP(=O)([O-])OP(=O)([O-])OC[C@H]1O[C@@H](n2cnc3c(N)ncnc32)[C@H](O)[C@@H]1OP(=O)([O-])[O-]
- NAD(+) [NAD(1−)]: CHEBI:57540; formula C21H26N7O14P2, charge -1; SMILES NC(=O)c1ccc[n+]([C@@H]2O[C@H](COP(=O)([O-])OP(=O)([O-])OC[C@H]3O[C@@H](n4cnc5c(N)ncnc54)[C@H](O)[C@@H]3O)[C@@H](O)[C@H]2O)c1
Right side:
- 3-oxo-(9Z)-eicosenoyl-CoA [3-oxo-(9Z)-icos-9-enoyl-CoA(4−)]: CHEBI:232898; formula C41H66N7O18P3S, charge -4; SMILES CCCCCCCCCC/C=C\CCCCCC(=O)CC(=O)SCCNC(=O)CCNC(=O)[C@H](O)C(C)(C)COP(=O)([O-])OP(=O)([O-])OC[C@H]1O[C@@H](n2cnc3c(N)ncnc32)[C@H](O)[C@@H]1OP(=O)([O-])[O-]
- NADH [NADH(2−)]: CHEBI:57945; formula C21H27N7O14P2, charge -2; SMILES NC(=O)C1=CN([C@@H]2O[C@H](COP(=O)([O-])OP(=O)([O-])OC[C@H]3O[C@@H](n4cnc5c(N)ncnc54)[C@H](O)[C@@H]3O)[C@@H](O)[C@H]2O)C=CC1
- H(+) [hydron]: CHEBI:15378; formula H, charge 1; SMILES [H+]
Reaction SMILES (left to right): CCCCCCCCCC/C=C\CCCCC[C@@H](O)CC(=O)SCCNC(=O)CCNC(=O)[C@H](O)C(C)(C)COP(=O)([O-])OP(=O)([O-])OC[C@H]1O[C@@H](N2C=NC3=C2N=CN=C3N)[C@H](O)[C@@H]1OP(=O)([O-])[O-].NC(=O)C1=CC=C[N+]([C@@H]2O[C@H](COP(=O)([O-])OP(=O)([O-])OC[C@H]3O[C@@H](N4C=NC5=C4N=CN=C5N)[C@H](O)[C@@H]3O)[C@@H](O)[C@H]2O)=C1>>CCCCCCCCCC/C=C\CCCCCC(=O)CC(=O)SCCNC(=O)CCNC(=O)[C@H](O)C(C)(C)COP(=O)([O-])OP(=O)([O-])OC[C@H]1O[C@@H](N2C=NC3=C2N=CN=C3N)[C@H](O)[C@@H]1OP(=O)([O-])[O-].NC(=O)C1=CN([C@@H]2O[C@H](COP(=O)([O-])OP(=O)([O-])OC[C@H]3O[C@@H](N4C=NC5=C4N=CN=C5N)[C@H](O)[C@@H]3O)[C@@H](O)[C@H]2O)C=CC1.[H+]
Status: preliminary, chemically balanced.
Comment: Inferred from experimental evidence in parent RHEA:78935.
Specific form of: a long-chain (3R)-hydroxyacyl-CoA + NAD(+) = a long-chain 3-oxo-fatty acyl-CoA + NADH + H(+) (RHEA:78935)

Enzymes curated in Swiss-Prot (3 proteins, 3 organisms):
- Homo sapiens (Human): HSD17B4, Peroxisomal multifunctional enzyme type 2 (P51659; physiological direction left-to-right; curator inference; PMID:15060085)
- Mus musculus (Mouse): Hsd17b4, Peroxisomal multifunctional enzyme type 2 (P51660; physiological direction left-to-right; by similarity)
- Rattus norvegicus (Rat): Hsd17b4, Peroxisomal multifunctional enzyme type 2 (P97852; physiological direction left-to-right; by similarity)

Literature: PMID:35951481
